Toluene 2,4-Diisocyanate
Rattus norvegicus, Comparative Toxicogenomics Database, MeSH D014051

Toluene 2,4-Diisocyanate results in increased expression of mRNA:
- Ccl11, Ccl5, Vcam1 (PMID 15823807)
- Il4, Il5 (PMID 19050374)
- Hdc (PMID 15054596)
- Hrh1 (PMID 15054595)

Toluene 2,4-Diisocyanate results in increased expression of protein:
- Il4, Il6 (PMID 11758997)
- Ngf, Tac1 (PMID 14672914)
- Hrh1 (PMID 18360087)

Toluene 2,4-Diisocyanate results in decreased expression of mRNA:
- Cyp2b1 (PMID 11043495)

Toluene 2,4-Diisocyanate results in decreased expression of protein:
- Cyp2b1 (PMID 11043495)

Toluene 2,4-Diisocyanate results in increased expression of:
- Cyp2b1 (PMID 12415424)

Toluene 2,4-Diisocyanate results in increased activity of protein:
- Hdc (PMID 18360087)

Interactions in context:
- Dexamethasone inhibits the reaction [Toluene 2,4-Diisocyanate results in increased activity of HDC protein] (PMID 18360087)
- Dexamethasone inhibits the reaction [Toluene 2,4-Diisocyanate results in increased expression of HDC mRNA] (PMID 15054596, 18360087)
- sho-seiryu-to inhibits the reaction [Toluene 2,4-Diisocyanate results in increased expression of HDC mRNA] (PMID 19050374)
- Chlorpheniramine inhibits the reaction [Toluene 2,4-Diisocyanate results in increased expression of HRH1 mRNA] (PMID 15054595, 18360087, 19075512)
- Dexamethasone inhibits the reaction [Toluene 2,4-Diisocyanate results in increased expression of HRH1 mRNA] (PMID 15054595, 15513549, 18360087)
- epinastine inhibits the reaction [Toluene 2,4-Diisocyanate results in increased expression of HRH1 mRNA] (PMID 19075512)
- Olopatadine Hydrochloride inhibits the reaction [Toluene 2,4-Diisocyanate results in increased expression of HRH1 mRNA] (PMID 18360087, 19075512)
- Quercetin inhibits the reaction [Toluene 2,4-Diisocyanate results in increased expression of HRH1 mRNA] (PMID 23333628)
- sho-seiryu-to inhibits the reaction [Toluene 2,4-Diisocyanate results in increased expression of HRH1 mRNA] (PMID 19050374)
- Toluene 2,4-Diisocyanate promotes the reaction [Pyrilamine binds to HRH1 protein] (PMID 15513549)
- Chlorpheniramine inhibits the reaction [Toluene 2,4-Diisocyanate results in increased expression of IL4 mRNA] (PMID 19075512)
- epinastine inhibits the reaction [Toluene 2,4-Diisocyanate results in increased expression of IL4 mRNA] (PMID 19075512)
- Olopatadine Hydrochloride inhibits the reaction [Toluene 2,4-Diisocyanate results in increased expression of IL4 mRNA] (PMID 19075512)
- Quercetin inhibits the reaction [Toluene 2,4-Diisocyanate results in increased expression of IL4 mRNA] (PMID 23333628)
- sho-seiryu-to inhibits the reaction [Toluene 2,4-Diisocyanate results in increased expression of IL4 mRNA] (PMID 19050374)
- sho-seiryu-to inhibits the reaction [Toluene 2,4-Diisocyanate results in increased expression of IL5 mRNA] (PMID 19050374)
- NGF protein affects the reaction [Toluene 2,4-Diisocyanate results in increased expression of TAC1 protein] (PMID 14672914)
- staurosporine aglycone inhibits the reaction [Toluene 2,4-Diisocyanate results in increased expression of TAC1 protein] (PMID 14672914)
- [Toluene 2,4-Diisocyanate co-treated with 2,6-diisocyanatotoluene] results in increased expression of TAC1 mRNA (PMID 10673198)
- [Toluene 2,4-Diisocyanate co-treated with 2,6-diisocyanatotoluene] results in increased expression of TAC1 protein (PMID 10673198)
